ModelSEED biochemistry: compounds

(R)-phospholactate (cpd28032): formula C3H4O6P, charge -3, mass 170.0; SMILES C[C@@H](OP(=O)([O-])[O-])C(=O)[O-]; InChIKey CSZRNWHGZPKNKY-UWTATZPHSA-K; synonyms 2-(phosphooxy)-propanoate; D-phospholactate; Propanoic acid, 2-(phosphonooxy)-; MetaCyc R-PHOSPHOLACTATE
(R)-phosphomalate (cpd28033): formula C4H3O8P, charge -4, mass 214.0; SMILES O=C([O-])C[C@@H](OP(=O)([O-])[O-])C(=O)[O-]; InChIKey GWTXMJGSNKSXJW-UWTATZPHSA-J; MetaCyc R-PHOSPHOMALATE
RHg (cpd28036): formula CH2HgR, charge 1; SMILES *[CH2][Hg+]; synonyms RHg(+); RHg+; an alkylmercury; primary alkymercury cation; MetaCyc RHg; ChEBI 83725; reaction: H+ + RHg <=> Hg2+ + Alkanes (rxn19139)
RNA-Fragments (cpd28040): formula C15H21O19P3R5, charge -3; SMILES *O[C@H]1[C@@H](O)[C@H](*)O[C@@H]1COP(=O)([O-])O[C@H]1[C@@H](O)[C@H](*)O[C@@H]1COP(=O)([O-])O[C@H]1[C@@H](O)[C@H](*)O[C@@H]1COP(=O)([O-])O*; MetaCyc RNA-Fragments; reaction: H2O + RNA-DNA-hybrids <=> DNA-Holder + RNA-Fragments (rxn17796)
RPB-Retinol (cpd28052): formula C20H30OR, charge 0; SMILES *~OC/C=C(C)/C=C/C=C(C)/C=C/C1=C(C)CCCC1(C)C; synonyms a holo-CRBP; an all-trans-retinol-(plasma-retinol-binding-protein); MetaCyc RPB-Retinol; reaction: Retinol + Retinol-Binding-Proteins <=> RPB-Retinol (rxn22991)
RS-3-Sulfolactate (cpd28053): formula C3H4O6S, charge -2, mass 170.0; SMILES O=C([O-])C(O)CS(=O)(=O)[O-]; InChIKey CQQGIWJSICOUON-UHFFFAOYSA-L; synonyms 3-sulfolactate; MetaCyc RS-3-Sulfolactate; reaction: Acceptor + RS-3-Sulfolactate <=> 3-Sulfopyruvate + Donor-H2 (rxn22089)
Receptor-proteins (cpd28054): MetaCyc Receptor-proteins; reaction: ATP + Receptor-proteins <=> ADP + Phosphorylated-receptor-proteins (rxn17691)
Red-Hybrid-Cluster-Proteins (cpd28058): synonyms a reduced hybrid-cluster protein; hybrid-cluster proteinred; reduced hybrid-cluster protein; MetaCyc Red-Hybrid-Cluster-Proteins; reaction: NADH + Ox-Hybrid-Cluster-Proteins <=> NAD + Red-Hybrid-Cluster-Proteins (rxn26036)
Reduced-Cytochromes-o (cpd28066): MetaCyc Reduced-Cytochromes-o; reaction: Cytochromes-B-Reduced <=> Reduced-Cytochromes-o (rxn19353)
Reduced-Transferrins (cpd28077): synonyms a reduced transferrin; transferrin[Fe(II)]2; MetaCyc Reduced-Transferrins; reaction: NAD + Reduced-Transferrins <=> NADH + H+ + Oxidized-Transferrins (rxn19479)
Reduced-ferredoxins (cpd28082): formula Fe2R8S2, charge 5; SMILES *[*][Fe+2]1([*]*)[S][Fe+3]([*]*)([*]*)[S]1; synonyms a reduced ferredoxin; a reduced ferredoxin [iron-sulfur] cluster; MetaCyc Reduced-ferredoxins; takes part in 392 reactions
Relaxed-DNAs (cpd28088): synonyms a relaxed DNA; MetaCyc Relaxed-DNAs; reaction: Negatively-super-coiled-DNAs <=> Relaxed-DNAs (rxn18990)
Retinol-Binding-Proteins (cpd28097): synonyms a plasma retinol-binding protein; MetaCyc Retinol-Binding-Proteins; reaction: Retinol + Retinol-Binding-Proteins <=> RPB-Retinol (rxn22991)
Retinols (cpd28098): formula C20H30O, charge 0; SMILES CC(C=CC1=C(C)CCCC1(C)C)=CC=CC(C)=CCO; InChIKey FPIPGXGPPPQFEQ-UHFFFAOYSA-N; synonyms 3,7-dimethyl-9-(2,6,6-trimethylcyclohex-1-en-1-yl)nona-2,4,6,8-tetraen-1-ol; a retinol; MetaCyc Retinols; ChEBI 50211; reaction: H2O + Retinol palmitate <=> H+ + Palmitate + Retinols (rxn20776)
Rhamnogalacturonan-D-galacturonate (cpd28099): formula C6H8O7R, charge -1; SMILES *O[C@@H]1[C@H](O)[C@@H](O)[C@H](O)O[C@@H]1C(=O)[O-]; synonyms [rhamnogalacturonan I oligosaccharide]-beta-D-galacturonate; MetaCyc Rhamnogalacturonan-D-galacturonate; reaction: H2O + Rhamnogalacturonans-I <=> L-Rhamnose-rhamnogalacturonan + Rhamnogalacturonan-D-galacturonate (rxn22498)
Rhamnogalacturonan-L-Rhamnose (cpd28100): formula C6H11O5R, charge 0; SMILES *O[C@@H]1[C@H](O)[C@@H](O)[C@H](C)O[C@H]1O; synonyms [rhamnogalacturonan I oligosaccharide]-alpha-L-rhamnose; MetaCyc Rhamnogalacturonan-L-Rhamnose; reaction: H2O + Rhamnogalacturonans-I <=> Delta-GalA-rhamnogalacturonan + Rhamnogalacturonan-L-Rhamnose (rxn22499)
Rhamonsylated-Rhamonsyl-Acceptors (cpd28102): formula C6H11O5R, charge 0; SMILES *OC1O[C@@H](C)[C@H](O)[C@@H](O)[C@H]1O; synonyms an L-rhamnosylated rhamnosyl donor; an L-rhamonsylated rhamnosyl acceptor; MetaCyc Rhamonsylated-Rhamonsyl-Acceptors; reaction: Orientin + Rhamonsylated-Rhamonsyl-Acceptors <=> Isoorientin 2''-O-rhamnoside + Non-Rhamonsylated-Rhamnosyl-Acceptors (rxn25360)
Ribosomal-Protein-L-Alanines (cpd28112): MetaCyc Ribosomal-Protein-L-Alanines; reaction: Acetyl-CoA + Ribosomal-Protein-L-Alanines <=> CoA + Ribosomal-Protein-N-Acetyl-L-Alanines (rxn17454)
Ribosomal-Protein-N-Acetyl-L-Alanines (cpd28113): MetaCyc Ribosomal-Protein-N-Acetyl-L-Alanines; reaction: Acetyl-CoA + Ribosomal-Protein-L-Alanines <=> CoA + Ribosomal-Protein-N-Acetyl-L-Alanines (rxn17454)
Ribuloses (cpd28115): formula C5H10O5, charge 0; SMILES O=C(CO)C(O)[C@H](O)CO; InChIKey ZAQJHHRNXZUBTE-VXPOTGITSA-N; MetaCyc Ribuloses; reaction: ATP + Ribuloses <=> ADP + H+ + Ribulose-phosphates (rxn20787)
RubisCO-N6-methyl-L-lysine (cpd28120): MetaCyc RubisCO-N6-methyl-L-lysine; reaction: S-Adenosyl-L-methionine + RubosCO-lysine <=> S-Adenosyl-homocysteine + RubisCO-N6-methyl-L-lysine (rxn17410)
RubosCO-lysine (cpd28121): MetaCyc RubosCO-lysine; reaction: S-Adenosyl-L-methionine + RubosCO-lysine <=> S-Adenosyl-homocysteine + RubisCO-N6-methyl-L-lysine (rxn17410)
S-2-METHYLACYL-COA (cpd28125): formula C24H35N7O17P3RS, charge -4; SMILES *[C@H](C)C(=O)SCCNC(=O)CCNC(=O)[C@H](O)C(C)(C)COP(=O)([O-])OP(=O)([O-])OC[C@H]1O[C@@H](n2cnc3c(N)ncnc32)[C@H](O)[C@@H]1OP(=O)([O-])[O-]; synonyms a (2S)-2-methylacyl-CoA; MetaCyc S-2-METHYLACYL-COA; reaction: S-2-METHYLACYL-COA <=> R-2-METHYLACYL-COA (rxn18981)
(S)-9-(2,3-dihydroxypropyl)-adenine (cpd28126): formula C8H11N5O2, charge 0, mass 209.0; SMILES Nc1ncnc2c1ncn2C[C@@H](O)CO; InChIKey GSLQFBVNOFBPRJ-RXMQYKEDSA-N; synonyms S-dihydroxypropyladenine; MetaCyc S-9-23-DIHYDROXYPROPYL-ADENI
S-acetylglutathione (cpd28127): formula C12H18N3O7S, charge -1, mass 349.0; SMILES CC(=O)SC[C@H](NC(=O)CC[C@H]([NH3+])C(=O)[O-])C(=O)NCC(=O)[O-]; InChIKey FVRWSIPJNWXCEO-YUMQZZPRSA-M; MetaCyc S-ACETYLGLUTATHIONE
S-ACYLGLUTATHIONE (cpd28128): formula C11H15N3O7RS, charge -1; SMILES *C(=O)SC[C@H](NC(=O)CC[C@H]([NH3+])C(=O)[O-])C(=O)NCC(=O)[O-]; synonyms an S-acylglutathione; MetaCyc S-ACYLGLUTATHIONE; reaction: H2O + S-ACYLGLUTATHIONE <=> GSH + Carboxylates (rxn19844)
S-Alkyl-L-Cysteine-S-Oxides (cpd28129): formula C4H8NO3RS, charge 0; SMILES *CS(=O)C[C@H]([NH3+])C(=O)[O-]; synonyms an S-alkyl-L-cysteine S-oxide; MetaCyc S-Alkyl-L-Cysteine-S-Oxides; reaction: S-Alkyl-L-Cysteine-S-Oxides <=> Dehydroalanine + Alkyl-Sulfenates (rxn19143)
(S)-benzylsuccinyl-CoA (cpd28131): formula C32H41N7O19P3S, charge -5, mass 957.0; SMILES CC(C)(COP(=O)([O-])OP(=O)([O-])OC[C@H]1O[C@@H](n2cnc3c(N)ncnc32)[C@H](O)[C@@H]1OP(=O)([O-])[O-])[C@@H](O)C(=O)NCCC(=O)NCCSC(=O)[C@H](CC(=O)[O-])Cc1ccccc1; InChIKey KIRGTNPWUTXDFF-PNPVFPMQSA-I; synonyms (S)-2-benzylsuccinyl-CoA; MetaCyc S-BENZYLSUCCINYL-COA; ChEBI 188359; reaction: Succinyl-CoA + (S)-2-benzylsuccinate <=> Succinate + (S)-benzylsuccinyl-CoA (rxn56777)
S-FARNESYL-PROTEIN (cpd28132): formula C18H30NOR2S, charge 1; SMILES *[NH2+][C@@H](CSC/C=C(\C)CC/C=C(\C)CCC=C(C)C)C(*)=O; MetaCyc S-FARNESYL-PROTEIN; reaction: Farnesyldiphosphate + PROT-CYS <=> PPi + S-FARNESYL-PROTEIN (rxn17646)
S-formycinylhomocysteine (cpd28133): formula C14H20N6O5S, charge 0, mass 384.0; SMILES Nc1ncnc2c(C3OC(CSCC[C@H]([NH3+])C(=O)[O-])C(O)C3O)[nH]nc12; InChIKey IRJBTFARPMCXJX-NVKZFIIQSA-N; MetaCyc S-FORMYCINYLHOMOCYSTEINE
(S)-phosphomalate (cpd28138): formula C4H3O8P, charge -4, mass 214.0; SMILES O=C([O-])C[C@H](OP(=O)([O-])[O-])C(=O)[O-]; InChIKey GWTXMJGSNKSXJW-REOHCLBHSA-J; MetaCyc S-PHOSPHOMALATE
S-Substituted-N-Acetyl-L-Cysteines (cpd28142): formula C5H7NO3RS, charge -1; SMILES *SC[C@H](NC(C)=O)C(=O)[O-]; MetaCyc S-Substituted-N-Acetyl-L-Cysteines; reaction: Acetyl-CoA + S-Substituted-L-Cysteines <=> CoA + H+ + S-Substituted-N-Acetyl-L-Cysteines (rxn17484)
(S)-7-(5-S-(3-amino-3-carboxypropyl)-5-thio-beta-D-ribofuranosyl)-7H-pyrrolo(2,3-d)pyrimidin-4-amine (cpd28143): formula C15H22N5O5S, charge 1, mass 383.0; SMILES Nc1[nH+]cnc2c1ccn2[C@@H]1O[C@H](CSCC[C@H]([NH3+])C(=O)[O-])[C@@H](O)[C@H]1O; InChIKey VIRPSVXGKGPXDV-NDXSAKOMSA-O; synonyms S-tubercidinylhomocysteine; MetaCyc S-TUBERCIDINYLHOMOCYSTEINE
S2O42- (cpd28144): formula O4S2, charge -2, mass 130.0; SMILES O=S([O-])S(=O)[O-]; InChIKey GRWZHXKQBITJKP-UHFFFAOYSA-L; synonyms dithionite; hydrosulfite; tetraoxodisulfate(S-S)(2-); MetaCyc S2O4
salicylaldoxime (cpd28145): formula C7H7NO2, charge 0, mass 137.0; SMILES O=C1C=CC=C/C1=C\NO; InChIKey GFCNBJDXQMZOOC-AATRIKPKSA-N; MetaCyc SALICYLALDOXIME
2-hydroxybenzamide (cpd28146): formula C7H7NO2, charge 0, mass 137.0; SMILES NC(=O)c1ccccc1O; InChIKey SKZKKFZAGNVIMN-UHFFFAOYSA-N; synonyms benzamide, 2-hydroxy-; salicylamide; MetaCyc SALICYLAMIDE
Sb+5 (cpd28147): formula Sb, charge 5, mass 122.0; SMILES [Sb+5]; InChIKey ZDINGUUTWDGGFF-UHFFFAOYSA-N; MetaCyc SB+5
Se-2 (cpd28148): formula HSe, charge -1, mass 81.0; SMILES [SeH-]; InChIKey SPVXKVOXSXTJOY-UHFFFAOYSA-M; synonyms H2Se; HSe(-); Hydrogen selenide; Selenide; [SeH2]; dihydridoselenium; dihydrogen selenide; hydrogen selenide; KEGG C01528; MetaCyc CPD-678, SE-2; ChEBI 29317; BiGG seln; obsolete
SEC-tRNAs (cpd28149): MetaCyc SEC-tRNAs; reaction: ATP + L-Serine + H+ + SEC-tRNAs <=> PPi + AMP + L-seryl-SEC-tRNAs (rxn26009)
selenalysine (cpd28150): formula C5H16N2O2Se, charge 2, mass 213.0; SMILES [NH3+]CC[Se]CC([NH3+])C(O)O; InChIKey UCRQYSXNSUADEG-UHFFFAOYSA-P; MetaCyc SELENALYSINE
selenolipoate (cpd28151): formula C8H13O2Se2, charge -1, mass 300.0; SMILES O=C([O-])CCCC[C@@H]1CC[Se][Se]1; InChIKey UHXDQFCGWCHHSL-SSDOTTSWSA-M; MetaCyc SELENOLIPOATE
sinefungin (cpd28153): formula C15H24N7O5, charge 1, mass 381.0; SMILES Nc1ncnc2c1ncn2C1O[C@H](C[C@@H]([NH3+])CC[C@H]([NH3+])C(=O)[O-])[C@@H](O)[C@H]1O; InChIKey LMXOHSDXUQEUSF-PWAUXLQOSA-O; MetaCyc SINEFUNGIN
SN-3-D-GALACTOSYL-SN-2-ACYLGLYCEROL (cpd28154): formula C10H17O9R, charge 0; SMILES *C(=O)O[C@H](CO)CO[C@@H]1O[C@H](CO)[C@H](O)[C@H](O)[C@H]1O; synonyms a monogalactosyl-monoacylglycerol; an sn-3-D-galactosyl-sn-2-acylglycerol; MetaCyc SN-3-D-GALACTOSYL-SN-2-ACYLGLYCEROL; reaction: Acyl-[acyl-carrier protein] + SN-3-D-GALACTOSYL-SN-2-ACYLGLYCEROL <=> ACP + D-Galactosyl-12-diacyl-glycerols (rxn17457)
SS-Oligoribonucleotides (cpd28160): formula C15H21O22P4R5, charge -4; SMILES *OP(=O)([O-])OC[C@H]1O[C@@H](*)[C@H](O)[C@@H]1OP(=O)([O-])OC[C@H]1O[C@@H](*)[C@H](O)[C@@H]1OP(=O)([O-])OC[C@H]1O[C@@H](*)[C@H](O)[C@@H]1OP(=O)([O-])O*; synonyms a single-stranded oligoribonucleotide; MetaCyc SS-Oligoribonucleotides; reaction: H2O + tRNA-precursors <=> SS-Oligoribonucleotides + mature-tRNA (rxn17827)
sterone-ring (cpd28161): formula C17H28, charge 0, mass 232.408; MetaCyc STERONE-RING
Saturated-2-Lysophosphatidates (cpd28166): formula C7H12O7PR, charge -2; SMILES *CCCC(=O)OC[C@@H](O)COP(=O)([O-])[O-]; synonyms 1-acyl-sn-glycerol 3-phosphate; a 1-acyl-sn-glycero 3-phosphate; a 1-acyl-sn-glycerol-3P; a 2,3,4-saturated 2-lysophosphatidate; acyl-sn-glycerol 3-phosphate; acyl-sn-glycerol-3P; an acyl-sn-glycerol 3-phosphate; MetaCyc Saturated-2-Lysophosphatidates; reaction: Saturated-2-Lysophosphatidates + Saturated-Fatty-Acyl-ACPs <=> ACP + 2-3-4-Saturated-L-Phosphatidates (rxn26357)
Sesquisabinene (cpd28172): formula C15H24, charge 0, mass 204.0; SMILES C=C1CCC2(C(C)CCC=C(C)C)CC12; InChIKey DYUSFBWNOCHOFP-UHFFFAOYSA-N; MetaCyc Sesquisabinene; reaction: Farnesyldiphosphate => PPi + Sesquisabinene (rxn25040)
Short-RNA-Fragments (cpd28175): formula C10H14O16P3R4, charge -3; SMILES *OP(=O)([O-])OC[C@H]1O[C@@H](*)[C@H](O)[C@@H]1OP(=O)([O-])OC[C@H]1O[C@@H](*)[C@H](O)[C@@H]1OP(=O)([O-])O*; MetaCyc Short-RNA-Fragments; reaction: Single-Stranded-DNAs <=> Short-RNA-Fragments (rxn26088)